Relations of Homo sapiens ARID5A in Comparative Toxicogenomics Database, through Pathway Commons
Gene-to-gene relations here were derived automatically, often by joining two papers through a shared chemical. They need not mean that one gene acts on the other.

ARID5A controls expression of GSN [PMID 15941852].
ARID5A has its expression controlled by INS [PMID 28628672].
ARID5A is affected by 15-acetyldeoxynivalenol [PMID 23792671]; 17beta-estradiol [PMID 31614463]; 3-isobutyl-1-methyl-7H-xanthine [PMID 28628672]; 4,4'-sulfonyldiphenol [PMID 28628672]; FR900359 [PMID 37730182]; N(alpha)-methyl-L-tryptophan [PMID 31054353]; N-methyl-4-phenylpyridinium [PMID 24810058]; acrolein [PMID 32699268]; aflatoxin B1 [PMID 22100608]; alpha-pinene [PMID 32699268]; amiodarone [PMID 19774075]; aristolochic acid A [PMID 33212167]; atrazine [PMID 22378314]; benzo[a]pyrene [PMID 25908611, 27901495, 32234424]; butanal [PMID 26079696]; caffeine [PMID 35688186]; dexamethasone [PMID 28628672]; disodium selenite [PMID 18175754]; indometacin [PMID 28628672]; melphalan [PMID 22363485]; menadione [PMID 20044591]; nickel atom [PMID 24768652, 25583101]; ozone [PMID 32699268]; pentanal [PMID 26079696]; phenobarbital [PMID 19159669].
ARID5A is affected by silicon dioxide [PMID 25895662]; sunitinib [PMID 31533062]; valproic acid [PMID 21427059, 29154799]; volatile organic compound [PMID 32699268].